Pathway figure: Schematic overview of effects of metformin on gene expression and metabolism in human adrenal H295R cells, focused on mitochondria and steroidogenesis
Paper: Combined transcriptome and metabolome analyses of metformin effects reveal novel links between metabolic networks in steroidogenic systems. Sameer S. Udhane, et al. Sci Rep. 2017;7:8652. PMC5561186, Figure 8
Possible Homo sapiens genes, matched automatically to the figure's text: ABCA1, ENO3, ENO2, ALDOC, PCK2, ACSS1, IDH2, CYP17A1, UCP2, COX6B2, STAR, GDAP1

Caption: Schematic overview of effects of metformin on gene expression and metabolism in human adrenal H295R cells, focused on mitochondria and steroidogenesis. Based on the reactome pathway analysis (Table ), we mapped metformin-altered genes into the landscape of known mitochondrial metabolic pathways. It is known that metformin is transported into cells through the OCT family of transporters. In mitochondria metformin inhibits complex I-dependent respiration and decreases ATP production. Our transcriptome data indicate that metformin increases the uncoupled respiration by upregulating UCP2 and UCP4 gene expression, and increases glycolysis by upregulating GLUT4, ALDOC, ENO2, ENO3 gene expression. This may result in an increase in lactate production and a decrease in pyruvate, confirming our metabolome data. Additionally, we found that metformin decreases SCOT gene expression, which is important for ketone body acetoacetate formation. We also found decreased expression of the SERBF1 transcription factor, which regulates fatty acid and cholesterol synthesis. This suggests a possible negative effect on cholesterol synthesis that is important for all steroidogenesis.
